Nr0b1 (MGI:MGI:1352460)
GO-CAM causal activity model. Organism: Mus musculus.

Annotated activities:
- Nr0b1 acts causally upstream of or within cell differentiation (results in acquisition of features of endodermal cell) [mutant phenotype: PMID 16466956]
- Nr0b1 acts causally upstream of or within spermatogenesis (occurs in testis) [mutant phenotype: PMID 11356697, PMID 9843206]
- Nr0b1 acts causally upstream of or within negative regulation of DNA-templated transcription [direct assay: PMID 15062575]
- Nr0b1 acts causally upstream of or within Sertoli cell differentiation (occurs in testis) [mutant phenotype: PMID 11564714]
- Nr0b1 acts causally upstream of or within cell differentiation (occurs in testis; results in acquisition of features of Leydig cell) [genetic interaction: PMID 15829514]
- Nr0b1 acts causally upstream of or within negative regulation of transcription by RNA polymerase II (occurs in Leydig cell) [genetic interaction: PMID 15155786]
- Nr0b1 acts causally upstream of or within male sex determination [mutant phenotype: PMID 15944188]
- Nr0b1 acts causally upstream of or within response to immobilization stress [mutant phenotype: PMID 11796523]
- Nr0b1 acts causally upstream of or within cell differentiation (occurs in gonad; results in acquisition of features of Sertoli cell) [genetic interaction: PMID 15829514]
- Nr0b1 acts causally upstream of or within adrenal gland development (results in development of adrenal gland) [genetic interaction: PMID 11796523]
- Nr0b1 acts causally upstream of or within male gonad development (results in development of gonad) [mutant phenotype: PMID 12679814]
- Nr0b1 acts causally upstream of or within sex determination [genetic interaction: PMID 9486644]
- Nr0b1 acts causally upstream of or within negative regulation of transcription by RNA polymerase II (input Cyp17a1) [mutant phenotype: PMID 15155786]
- Nr0b1 acts causally upstream of or within Leydig cell differentiation (occurs in testis) [mutant phenotype: PMID 11564714]
- Nr0b1 has protein binding; input Nr4a1; occurs in Leydig cell [physical interaction: PMID 15155786]
- Nr0b1 has transcription corepressor activity; occurs in Leydig cell [genetic interaction: PMID 15155786]
Other statements:
- Nr0b1 (located in cytoplasm (part of 4-8 cell stage embryo)) [direct assay: PMID 16466956]
- Nr0b1 (located in cytoplasm (part of Rathke's pouch)) [direct assay: PMID 12610109]
- Nr0b1 (located in cytoplasm (part of compacted morula)) [direct assay: PMID 16466956]
- Nr0b1 (located in cytoplasm (part of embryo)) [direct assay: PMID 16466956]
- Nr0b1 (located in cytoplasm (part of inner cell mass)) [direct assay: PMID 14678822]
- Nr0b1 (located in cytoplasm (part of trophectoderm)) [direct assay: PMID 14678822]
- Nr0b1 (located in nucleus) [direct assay: PMID 19796622]